BICD1: innate immunity interactions
Curated in InnateDB. Organism: Homo sapiens.

BICD1 physically associates with STAT3 (physical association). pull down, epithelial cell, embryonic kidney cell line, PMID 21988832